N-carbamoyl-beta-alanine
Mus musculus, Comparative Toxicogenomics Database, MeSH C035122

Effects on cell and tissue processes:
- [Arsenic affects amino acid metabolic process] which results in decreased abundance of N-carbamoyl-beta-alanine, in Serum (PMID 37888683)
- GW 4064 inhibits the reaction [[Arsenic affects amino acid metabolic process] which results in decreased abundance of N-carbamoyl-beta-alanine], in Serum (PMID 37888683)
- [Podophyllotoxin affects amino acid metabolic process] which results in increased abundance of N-carbamoyl-beta-alanine, in Heart (PMID 39706312)
